MNXR104864: Exchange reaction for tiglyl carnitine

Reaction: O-tiglylcarnitine (MNXM729945) [side 1] = O-tiglylcarnitine (MNXM729945) [side 2]
Mass and charge balanced. Transport between compartments.

The same reaction in each source database:
- BiGG EX_c51crn_e (Exchange reaction for tiglyl carnitine): Tiglyl carnitine; (E)-2-methylbut-2-enoyl carnitin [model boundary] = Tiglyl carnitine; (E)-2-methylbut-2-enoyl carnitin [extracellular]
- BiGG TIGCRNe (Transport of tiglyl carnitine into the extra cellular fluid): Tiglyl carnitine; (E)-2-methylbut-2-enoyl carnitin [extracellular] = Tiglyl carnitine; (E)-2-methylbut-2-enoyl carnitin [cytosol]
- VMH C51CRNtr: tiglyl carnitine [extracellular] => tiglyl carnitine [cytosol]
- VMH TIGCRNe: tiglyl carnitine [cytosol] => tiglyl carnitine [extracellular]
